Organism: Homo sapiens

Regulation collected from pathway and interaction resources:
- AURKB (Aurora kinase B) acts on [this gene product] [PhosphoSite; PMID 29416714]
- Phosphorylation at Ser36 by AURKB [PhosphoSite]
- Binding partners, no direction known: AIMP2 [HuRI, IntAct; PMID 25416956, 32296183]; ATG14 [HuRI, IntAct; PMID 32296183]; GLYCTK [HuRI, IntAct; PMID 32296183]; [this gene product] [HINT, HuRI; PMID 26942680]; NDEL1 [HuRI, IntAct, SPIKE; PMID 17043677, 31413325, 32296183, 17145710]; NUP58 [HuRI, IntAct; PMID 32296183, 32814053]; OIP5 [BioGRID, HINT, HuRI, IntAct, Lit-BM-17; PMID 26921242, 17199038, 25036634, 26942680, 28377371, 33961781, 21516116, 25416956, 31515488, 32296183, 26186194]; TXLNA [HINT, HuRI, IntAct; PMID 33961781, 32296183]

Intercellular roles and location: intracellular

Target: MIS18A
Identifier: Q9NYP9
Protein name: Protein Mis18-alpha